rab8a (ZFIN:ZDB-GENE-070424-36)
GO-CAM causal activity model. Organism: Danio rerio.

Annotated activities:
- rab8a acts causally upstream of or within photoreceptor cell outer segment organization [PMID 21816947]